xpr1b (ZFIN:ZDB-GENE-060503-266)
GO-CAM causal activity model. Organism: Danio rerio.

Annotated activities:
- xpr1b acts causally upstream of or within microglia differentiation [PMID 25220463]
- xpr1b acts causally upstream of or within skeletal system development [PMID 25220463]
- xpr1b acts causally upstream of or within macrophage differentiation [PMID 25220463]